Curated chemical-gene interactions, Comparative Toxicogenomics Database (part 12 of 20)
Organism: Mus musculus

- [Air Pollutants results in increased abundance of the compound] which results in increased expression of MMP8 mRNA (PMID 34911549)
- [Air Pollutants results in increased abundance of the compound] which results in increased expression of MMP9 mRNA (PMID 34911549)
- [Air Pollutants results in increased abundance of [Ozone co-treated with the compound]] which results in increased expression of MMS22L mRNA (PMID 34911549)
- [Air Pollutants results in increased abundance of the compound] which results in increased expression of MMS22L mRNA (PMID 34911549)
- [Air Pollutants results in increased abundance of [Ozone co-treated with the compound]] which results in increased expression of MND1 mRNA (PMID 34911549)
- [Air Pollutants results in increased abundance of [Ozone co-treated with the compound]] which results in decreased expression of MNDAL mRNA (PMID 34911549)
- [Air Pollutants results in increased abundance of [Ozone co-treated with the compound]] which results in increased expression of MNS1 mRNA (PMID 34911549)
- [Air Pollutants results in increased abundance of [Ozone co-treated with the compound]] which results in decreased expression of MOCS1 mRNA (PMID 34911549)
- [Air Pollutants results in increased abundance of [Ozone co-treated with the compound]] which results in increased expression of MORC1 mRNA (PMID 34911549)
- [Air Pollutants results in increased abundance of [Ozone co-treated with the compound]] which results in increased expression of MORN4 mRNA (PMID 34911549)
- [Air Pollutants results in increased abundance of [Ozone co-treated with the compound]] which results in increased expression of MORN5 mRNA (PMID 34911549)
- [Air Pollutants results in increased abundance of [Ozone co-treated with the compound]] which results in decreased expression of MPDZ mRNA (PMID 34911549)
- [Air Pollutants results in increased abundance of [Ozone co-treated with the compound]] which affects the expression of MPEG1 mRNA (PMID 34911549)
- [Air Pollutants results in increased abundance of the compound] which results in increased expression of MPEG1 mRNA (PMID 34911549)
- [Air Pollutants results in increased abundance of [Ozone co-treated with the compound]] which results in increased expression of MPI mRNA (PMID 34911549)
- [Air Pollutants results in increased abundance of [Ozone co-treated with the compound]] which results in decreased expression of MPIG6B mRNA (PMID 34911549)
- [Air Pollutants results in increased abundance of the compound] which results in increased expression of MPIG6B mRNA (PMID 34911549)
- [Air Pollutants results in increased abundance of [Ozone co-treated with the compound]] which results in decreased expression of MPPED2 mRNA (PMID 34911549)
- [the compound results in increased abundance of Particulate Matter] which results in decreased expression of MPZ mRNA (PMID 37981204)
- [Air Pollutants results in increased abundance of [Ozone co-treated with the compound]] which results in increased expression of MPZL2 mRNA (PMID 34911549)
- [Air Pollutants results in increased abundance of [Ozone co-treated with the compound]] which results in increased expression of MPZL3 mRNA (PMID 34911549)
- [Air Pollutants results in increased abundance of [Ozone co-treated with the compound]] which results in decreased expression of MRAP mRNA (PMID 34911549)
- [Air Pollutants results in increased abundance of [Ozone co-treated with the compound]] which results in decreased expression of MRC2 mRNA (PMID 34911549)
- [Air Pollutants results in increased abundance of [Ozone co-treated with the compound]] which results in increased expression of MRE11A mRNA (PMID 34911549)
- [Air Pollutants results in increased abundance of the compound] which results in increased expression of MRGPRA2B mRNA (PMID 34911549)
- [Air Pollutants results in increased abundance of [Ozone co-treated with the compound]] which results in increased expression of MRNIP mRNA (PMID 34911549)
- [Air Pollutants results in increased abundance of [Ozone co-treated with the compound]] which results in increased expression of MRPL12 mRNA (PMID 34911549)
- [Air Pollutants results in increased abundance of [Ozone co-treated with the compound]] which results in increased expression of MRPL16 mRNA (PMID 34911549)
- [Air Pollutants results in increased abundance of [Ozone co-treated with the compound]] which results in increased expression of MRPL17 mRNA (PMID 34911549)
- [Air Pollutants results in increased abundance of [Ozone co-treated with the compound]] which results in increased expression of MRPL27 mRNA (PMID 34911549)
- [Air Pollutants results in increased abundance of [Ozone co-treated with the compound]] which results in increased expression of MRPL28 mRNA (PMID 34911549)
- [Air Pollutants results in increased abundance of [Ozone co-treated with the compound]] which results in increased expression of MRPL32 mRNA (PMID 34911549)
- [Air Pollutants results in increased abundance of [Ozone co-treated with the compound]] which results in increased expression of MRPL51 mRNA (PMID 34911549)
- [Air Pollutants results in increased abundance of [Ozone co-treated with the compound]] which results in increased expression of MRPL53 mRNA (PMID 34911549)
- [Air Pollutants results in increased abundance of [Ozone co-treated with the compound]] which results in increased expression of MRPL54 mRNA (PMID 34911549)
- [Air Pollutants results in increased abundance of [Ozone co-treated with the compound]] which results in increased expression of MRPS10 mRNA (PMID 34911549)
- [Air Pollutants results in increased abundance of [Ozone co-treated with the compound]] which results in increased expression of MRPS18B mRNA (PMID 34911549)
- [Air Pollutants results in increased abundance of [Ozone co-treated with the compound]] which results in increased expression of MRPS2 mRNA (PMID 34911549)
- [Air Pollutants results in increased abundance of [Ozone co-treated with the compound]] which results in increased expression of MRPS22 mRNA (PMID 34911549)
- [Air Pollutants results in increased abundance of [Ozone co-treated with the compound]] which results in increased expression of MRPS25 mRNA (PMID 34911549)
- [Air Pollutants results in increased abundance of [Ozone co-treated with the compound]] which results in increased expression of MRPS35 mRNA (PMID 34911549)
- [Air Pollutants results in increased abundance of [Ozone co-treated with the compound]] which results in increased expression of MRPS36 mRNA (PMID 34911549)
- [Air Pollutants results in increased abundance of [Ozone co-treated with the compound]] which results in increased expression of MRTO4 mRNA (PMID 34911549)
- [Air Pollutants results in increased abundance of [Ozone co-treated with the compound]] which results in decreased expression of MS4A1 mRNA (PMID 34911549)
- [Air Pollutants results in increased abundance of the compound] which results in increased expression of MS4A4A mRNA (PMID 34911549)
- [Air Pollutants results in increased abundance of [Ozone co-treated with the compound]] which results in decreased expression of MS4A4B mRNA (PMID 34911549)
- [Air Pollutants results in increased abundance of [Ozone co-treated with the compound]] which results in decreased expression of MS4A4D mRNA (PMID 34911549)
- [Air Pollutants results in increased abundance of [Ozone co-treated with the compound]] which results in decreased expression of MS4A6B mRNA (PMID 34911549)
- [Air Pollutants results in increased abundance of [Ozone co-treated with the compound]] which results in decreased expression of MS4A6C mRNA (PMID 34911549)
- [Air Pollutants results in increased abundance of [Ozone co-treated with the compound]] which results in increased expression of MS4A6D mRNA (PMID 34911549)
- [Air Pollutants results in increased abundance of the compound] which results in increased expression of MS4A6D mRNA (PMID 34911549)
- [Air Pollutants results in increased abundance of [Ozone co-treated with the compound]] which results in increased expression of MS4A7 mRNA (PMID 34911549)
- [Air Pollutants results in increased abundance of [Ozone co-treated with the compound]] which results in increased expression of MS4A8A mRNA (PMID 34911549)
- [Air Pollutants results in increased abundance of [Ozone co-treated with the compound]] which results in decreased expression of MSANTD2 mRNA (PMID 34911549)
- [Air Pollutants results in increased abundance of the compound] which results in decreased expression of MSANTD2 mRNA (PMID 34911549)
- [Air Pollutants results in increased abundance of [Ozone co-treated with the compound]] which results in decreased expression of MSANTD3 mRNA (PMID 34911549)
- [Air Pollutants results in increased abundance of [Ozone co-treated with the compound]] which results in increased expression of MSR1 mRNA (PMID 34911549)
- [Air Pollutants results in increased abundance of [Ozone co-treated with the compound]] which results in increased expression of MSRB1 mRNA (PMID 34911549)
- [Air Pollutants results in increased abundance of the compound] which results in increased expression of MSRB1 mRNA (PMID 34911549)
- [Air Pollutants results in increased abundance of [Ozone co-treated with the compound]] which results in decreased expression of MST1R mRNA (PMID 34911549)
- [Air Pollutants results in increased abundance of [Ozone co-treated with the compound]] which results in decreased expression of MSX1 mRNA (PMID 34911549)
- [Air Pollutants results in increased abundance of [Ozone co-treated with the compound]] which results in increased expression of MT1 mRNA (PMID 34911549)
- [Air Pollutants results in increased abundance of [Ozone co-treated with the compound]] which results in increased expression of MT2 mRNA (PMID 34911549)
- [Air Pollutants results in increased abundance of [Ozone co-treated with the compound]] which results in increased expression of MTCH2 mRNA (PMID 34911549)
- [Air Pollutants results in increased abundance of [Ozone co-treated with the compound]] which results in decreased expression of MTCL1 mRNA (PMID 34911549)
- [Air Pollutants results in increased abundance of [Ozone co-treated with the compound]] which results in decreased expression of MTCL2 mRNA (PMID 34911549)
- [Air Pollutants results in increased abundance of [Ozone co-treated with the compound]] which results in decreased expression of MTCP1 mRNA (PMID 34911549)
- [Air Pollutants results in increased abundance of [Ozone co-treated with the compound]] which results in increased expression of MTFR2 mRNA (PMID 34911549)
- [Air Pollutants results in increased abundance of [Ozone co-treated with the compound]] which results in increased expression of MTHFD1L mRNA (PMID 34911549)
- [Air Pollutants results in increased abundance of [Ozone co-treated with the compound]] which results in increased expression of MTHFD2 mRNA (PMID 34911549)
- [Air Pollutants results in increased abundance of [Ozone co-treated with the compound]] which results in decreased expression of MTMR10 mRNA (PMID 34911549)
- [Air Pollutants results in increased abundance of [Ozone co-treated with the compound]] which results in increased expression of MTMR7 mRNA (PMID 34911549)
- [Air Pollutants results in increased abundance of [Ozone co-treated with the compound]] which results in decreased expression of MTSS2 mRNA (PMID 34911549)
- [Air Pollutants results in increased abundance of [Ozone co-treated with the compound]] which results in increased expression of MTTP mRNA (PMID 34911549)
- [Air Pollutants results in increased abundance of [Ozone co-treated with the compound]] which results in decreased expression of MTURN mRNA (PMID 34911549)
- [Air Pollutants results in increased abundance of [Ozone co-treated with the compound]] which results in decreased expression of MTUS2 mRNA (PMID 34911549)
- [Air Pollutants results in increased abundance of [Ozone co-treated with the compound]] which results in increased expression of MUC1 mRNA (PMID 34911549)
- [Air Pollutants results in increased abundance of the compound] which results in increased expression of MUC20 mRNA (PMID 34911549)
- [the compound co-treated with Ozone] results in increased expression of MUC5AC mRNA (PMID 36303316)
- [Air Pollutants results in increased abundance of [Ozone co-treated with the compound]] which results in increased expression of MUC5B mRNA (PMID 34911549)
- [the compound co-treated with Ozone] results in increased expression of MUC5B mRNA (PMID 36303316)
- [Air Pollutants results in increased abundance of [Ozone co-treated with the compound]] which results in increased expression of MUCL3 mRNA (PMID 34911549)
- [Air Pollutants results in increased abundance of [Ozone co-treated with the compound]] which results in decreased expression of MUSTN1 mRNA (PMID 34911549)
- [Air Pollutants results in increased abundance of [Ozone co-treated with the compound]] which results in increased expression of MVD mRNA (PMID 34911549)
- [Air Pollutants results in increased abundance of [Ozone co-treated with the compound]] which results in decreased expression of MX2 mRNA (PMID 34911549)
- [Air Pollutants results in increased abundance of the compound] which results in increased expression of MXD1 mRNA (PMID 34911549)
- [Air Pollutants results in increased abundance of [Ozone co-treated with the compound]] which results in increased expression of MXD3 mRNA (PMID 34911549)
- [Air Pollutants results in increased abundance of [Ozone co-treated with the compound]] which results in decreased expression of MXD4 mRNA (PMID 34911549)
- [Air Pollutants results in increased abundance of [Ozone co-treated with the compound]] which results in decreased expression of MXRA7 mRNA (PMID 34911549)
- [Air Pollutants results in increased abundance of [Ozone co-treated with the compound]] which results in decreased expression of MXRA8 mRNA (PMID 34911549)
- [Air Pollutants results in increased abundance of [Ozone co-treated with the compound]] which results in increased expression of MYB mRNA (PMID 34911549)
- [Air Pollutants results in increased abundance of [Ozone co-treated with the compound]] which results in increased expression of MYBBP1A mRNA (PMID 34911549)
- [Air Pollutants results in increased abundance of [Ozone co-treated with the compound]] which results in increased expression of MYBL1 mRNA (PMID 34911549)
- [Air Pollutants results in increased abundance of [Ozone co-treated with the compound]] which results in increased expression of MYBL2 mRNA (PMID 34911549)
- [Air Pollutants results in increased abundance of [Ozone co-treated with the compound]] which affects the expression of MYBPC2 mRNA (PMID 34911549)
- [Air Pollutants results in increased abundance of [Ozone co-treated with the compound]] which results in increased expression of MYC mRNA (PMID 34911549)
- [Air Pollutants results in increased abundance of [Ozone co-treated with the compound]] which results in increased expression of MYCBP mRNA (PMID 34911549)
- [Air Pollutants results in increased abundance of [Ozone co-treated with the compound]] which results in increased expression of MYCL mRNA (PMID 34911549)
- [Air Pollutants results in increased abundance of [Ozone co-treated with the compound]] which results in increased expression of MYCN mRNA (PMID 34911549)
- [Air Pollutants results in increased abundance of [Ozone co-treated with the compound]] which results in decreased expression of MYCT1 mRNA (PMID 34911549)
- [Air Pollutants results in increased abundance of [Ozone co-treated with the compound]] which results in decreased expression of MYH10 mRNA (PMID 34911549)
- [Air Pollutants results in increased abundance of the compound] which results in decreased expression of MYH11 mRNA (PMID 34911549)
- [Air Pollutants results in increased abundance of [Ozone co-treated with the compound]] which results in decreased expression of MYH13 mRNA (PMID 34911549)
- [Air Pollutants results in increased abundance of [Ozone co-treated with the compound]] which results in decreased expression of MYH7 mRNA (PMID 34911549)
- [Air Pollutants results in increased abundance of [Ozone co-treated with the compound]] which results in decreased expression of MYL1 mRNA (PMID 34911549)
- [Air Pollutants results in increased abundance of the compound] which results in increased expression of MYL12B mRNA (PMID 34911549)
- [Air Pollutants results in increased abundance of [Ozone co-treated with the compound]] which results in increased expression of MYL6B mRNA (PMID 34911549)
- [Air Pollutants results in increased abundance of [Ozone co-treated with the compound]] which results in decreased expression of MYLIP mRNA (PMID 34911549)
- [Air Pollutants results in increased abundance of [Ozone co-treated with the compound]] which results in decreased expression of MYLK mRNA (PMID 34911549)
- [Air Pollutants results in increased abundance of [Ozone co-treated with the compound]] which results in increased expression of MYO15A mRNA (PMID 34911549)
- [Air Pollutants results in increased abundance of the compound] which results in increased expression of MYO18A mRNA (PMID 34911549)
- [Air Pollutants results in increased abundance of [Ozone co-treated with the compound]] which results in decreased expression of MYO1F mRNA (PMID 34911549)
- [Air Pollutants results in increased abundance of the compound] which results in increased expression of MYO1F mRNA (PMID 34911549)
- [Air Pollutants results in increased abundance of [Ozone co-treated with the compound]] which results in increased expression of MYOF mRNA (PMID 34911549)
- [Air Pollutants results in increased abundance of [Ozone co-treated with the compound]] which affects the expression of MYRIP mRNA (PMID 34911549)
- [Air Pollutants results in increased abundance of [Ozone co-treated with the compound]] which results in decreased expression of MYZAP mRNA (PMID 34911549)
- [Air Pollutants results in increased abundance of [Ozone co-treated with the compound]] which results in decreased expression of N4BP2L1 mRNA (PMID 34911549)
- [Air Pollutants results in increased abundance of [Ozone co-treated with the compound]] which results in decreased expression of N4BP3 mRNA (PMID 34911549)
- [Air Pollutants results in increased abundance of [Ozone co-treated with the compound]] which results in increased expression of NAA38 mRNA (PMID 34911549)
- [Air Pollutants results in increased abundance of [Ozone co-treated with the compound]] which results in decreased expression of NAA80 mRNA (PMID 34911549)
- [Air Pollutants results in increased abundance of [Ozone co-treated with the compound]] which results in decreased expression of NAALAD2 mRNA (PMID 34911549)
- [Air Pollutants results in increased abundance of the compound] which results in increased expression of NABP1 mRNA (PMID 34911549)
- [Air Pollutants results in increased abundance of [Ozone co-treated with the compound]] which results in increased expression of NAGLU mRNA (PMID 34911549)
- [Air Pollutants results in increased abundance of [Ozone co-treated with the compound]] which results in increased expression of NAGS mRNA (PMID 34911549)
- [Air Pollutants results in increased abundance of the compound] which results in increased expression of NAIP2 mRNA (PMID 34911549)
- [Air Pollutants results in increased abundance of [Ozone co-treated with the compound]] which results in decreased expression of NALF2 mRNA (PMID 34911549)
- [Air Pollutants results in increased abundance of [Ozone co-treated with the compound]] which results in increased expression of NANP mRNA (PMID 34911549)
- [Air Pollutants results in increased abundance of [Ozone co-treated with the compound]] which results in increased expression of NAP1L4 mRNA (PMID 34911549)
- [Air Pollutants results in increased abundance of [Ozone co-treated with the compound]] which results in increased expression of NAPEPLD mRNA (PMID 34911549)
- [Air Pollutants results in increased abundance of [Ozone co-treated with the compound]] which results in increased expression of NASP mRNA (PMID 34911549)
- [Air Pollutants results in increased abundance of [Ozone co-treated with the compound]] which results in decreased expression of NAT8L mRNA (PMID 34911549)
- [Air Pollutants results in increased abundance of [Ozone co-treated with the compound]] which results in decreased expression of NCALD mRNA (PMID 34911549)
- [Air Pollutants results in increased abundance of [Ozone co-treated with the compound]] which results in increased expression of NCAN mRNA (PMID 34911549)
- [Air Pollutants results in increased abundance of [Ozone co-treated with the compound]] which results in increased expression of NCAPD2 mRNA (PMID 34911549)
- [Air Pollutants results in increased abundance of [Ozone co-treated with the compound]] which results in decreased expression of NCAPD3 mRNA (PMID 34911549)
- [Air Pollutants results in increased abundance of [Ozone co-treated with the compound]] which results in increased expression of NCAPG mRNA (PMID 34911549)
- [Air Pollutants results in increased abundance of [Ozone co-treated with the compound]] which results in increased expression of NCAPG2 mRNA (PMID 34911549)
- [Air Pollutants results in increased abundance of [Ozone co-treated with the compound]] which results in increased expression of NCAPH mRNA (PMID 34911549)
- [Air Pollutants results in increased abundance of [Ozone co-treated with the compound]] which results in decreased expression of NCF1 mRNA (PMID 34911549)
- [Air Pollutants results in increased abundance of the compound] which results in increased expression of NCF1 mRNA (PMID 34911549)
- [Air Pollutants results in increased abundance of [Ozone co-treated with the compound]] which results in decreased expression of NCF2 mRNA (PMID 34911549)
- [Air Pollutants results in increased abundance of the compound] which results in increased expression of NCF2 mRNA (PMID 34911549)
- [Air Pollutants results in increased abundance of [Ozone co-treated with the compound]] which results in increased expression of NCF4 mRNA (PMID 34911549)
- [Air Pollutants results in increased abundance of [Ozone co-treated with the compound]] which results in decreased expression of NCKAP1L mRNA (PMID 34911549)
- [Air Pollutants results in increased abundance of [Ozone co-treated with the compound]] which results in decreased expression of NCKAP5 mRNA (PMID 34911549)
- [Air Pollutants results in increased abundance of [Ozone co-treated with the compound]] which results in increased expression of NCL mRNA (PMID 34911549)
- [Air Pollutants results in increased abundance of [Ozone co-treated with the compound]] which results in decreased expression of NCOA3 mRNA (PMID 34911549)
- [Air Pollutants results in increased abundance of [Ozone co-treated with the compound]] which results in decreased expression of NCR1 mRNA (PMID 34911549)
- [Air Pollutants results in increased abundance of [Ozone co-treated with the compound]] which results in increased expression of NDC1 mRNA (PMID 34911549)
- [Air Pollutants results in increased abundance of [Ozone co-treated with the compound]] which results in increased expression of NDC80 mRNA (PMID 34911549)
- [Air Pollutants results in increased abundance of [Ozone co-treated with the compound]] which results in increased expression of NDNF mRNA (PMID 34911549)
- [Air Pollutants results in increased abundance of [Ozone co-treated with the compound]] which results in decreased expression of NDOR1 mRNA (PMID 34911549)
- [Air Pollutants results in increased abundance of [Ozone co-treated with the compound]] which results in decreased expression of NDRG2 mRNA (PMID 34911549)
- [Air Pollutants results in increased abundance of [Ozone co-treated with the compound]] which results in increased expression of NDUFAF3 mRNA (PMID 34911549)
- [Air Pollutants results in increased abundance of the compound] which results in decreased expression of NDUFAF3 mRNA (PMID 34911549)
- [Air Pollutants results in increased abundance of [Ozone co-treated with the compound]] which results in increased expression of NDUFS5 mRNA (PMID 34911549)
- [Air Pollutants results in increased abundance of [Ozone co-treated with the compound]] which results in increased expression of NECAB2 mRNA (PMID 34911549)
- [Air Pollutants results in increased abundance of [Ozone co-treated with the compound]] which results in increased expression of NECTIN2 mRNA (PMID 34911549)
- [Air Pollutants results in increased abundance of [Ozone co-treated with the compound]] which results in decreased expression of NEGR1 mRNA (PMID 34911549)
- [Air Pollutants results in increased abundance of [Ozone co-treated with the compound]] which results in increased expression of NEIL3 mRNA (PMID 34911549)
- [Air Pollutants results in increased abundance of [Ozone co-treated with the compound]] which results in increased expression of NEK11 mRNA (PMID 34911549)
- [Air Pollutants results in increased abundance of [Ozone co-treated with the compound]] which results in increased expression of NEK2 mRNA (PMID 34911549)
- [Air Pollutants results in increased abundance of [Ozone co-treated with the compound]] which results in increased expression of NEK6 mRNA (PMID 34911549)
- [Air Pollutants results in increased abundance of [Ozone co-treated with the compound]] which results in decreased expression of NEO1 mRNA (PMID 34911549)
- [Air Pollutants results in increased abundance of [Ozone co-treated with the compound]] which results in increased expression of NEU2 mRNA (PMID 34911549)
- [Air Pollutants results in increased abundance of [Ozone co-treated with the compound]] which results in increased expression of NEURL1A mRNA (PMID 34911549)
- [Air Pollutants results in increased abundance of [Ozone co-treated with the compound]] which results in decreased expression of NEURL3 mRNA (PMID 34911549)
- [Air Pollutants results in increased abundance of [Ozone co-treated with the compound]] which results in decreased expression of NFAT5 mRNA (PMID 34911549)
- [Air Pollutants results in increased abundance of the compound] which results in increased expression of NFE2 mRNA (PMID 34911549)
- [the compound co-treated with Ozone] results in increased expression of NFE2L2 mRNA (PMID 36303316)
- [Air Pollutants results in increased abundance of [Ozone co-treated with the compound]] which results in increased expression of NFIL3 mRNA (PMID 34911549)
- [Air Pollutants results in increased abundance of [Ozone co-treated with the compound]] which results in decreased expression of NFKBIA mRNA (PMID 34911549)
- Y 27632 inhibits the reaction [the compound results in increased phosphorylation of NFKBIA protein] (PMID 33792148)
- [Air Pollutants results in increased abundance of the compound] which results in increased expression of NGP mRNA (PMID 34911549)
- [Air Pollutants results in increased abundance of [Ozone co-treated with the compound]] which results in decreased expression of NHERF2 mRNA (PMID 34911549)
- [Air Pollutants results in increased abundance of [Ozone co-treated with the compound]] which results in decreased expression of NHLRC1 mRNA (PMID 34911549)
- [Air Pollutants results in increased abundance of [Ozone co-treated with the compound]] which results in decreased expression of NHLRC2 mRNA (PMID 34911549)
- [Air Pollutants results in increased abundance of [Ozone co-treated with the compound]] which results in increased expression of NHP2 mRNA (PMID 34911549)
- [Air Pollutants results in increased abundance of [Ozone co-treated with the compound]] which results in increased expression of NICN1 mRNA (PMID 34911549)
- [Air Pollutants results in increased abundance of [Ozone co-treated with the compound]] which results in increased expression of NIF3L1 mRNA (PMID 34911549)
- [Air Pollutants results in increased abundance of [Ozone co-treated with the compound]] which results in decreased expression of NIPAL1 mRNA (PMID 34911549)
- [Air Pollutants results in increased abundance of [Ozone co-treated with the compound]] which results in decreased expression of NIPAL3 mRNA (PMID 34911549)
- [Air Pollutants results in increased abundance of [Ozone co-treated with the compound]] which results in decreased expression of NKAIN4 mRNA (PMID 34911549)
- [Air Pollutants results in increased abundance of [Ozone co-treated with the compound]] which results in decreased expression of NKD1 mRNA (PMID 34911549)
- [Air Pollutants results in increased abundance of [Ozone co-treated with the compound]] which results in decreased expression of NKD2 mRNA (PMID 34911549)
- [Air Pollutants results in increased abundance of [Ozone co-treated with the compound]] which results in decreased expression of NKG7 mRNA (PMID 34911549)
- [Air Pollutants results in increased abundance of [Ozone co-treated with the compound]] which results in decreased expression of NLRC4 mRNA (PMID 34911549)
- [Air Pollutants results in increased abundance of [Ozone co-treated with the compound]] which results in decreased expression of NLRC5 mRNA (PMID 34911549)
- [Air Pollutants results in increased abundance of the compound] which results in increased expression of NLRP12 mRNA (PMID 34911549)
- [Air Pollutants results in increased abundance of the compound] which results in increased expression of NLRP3 mRNA (PMID 34911549)
- [Air Pollutants results in increased abundance of [Ozone co-treated with the compound]] which results in decreased expression of NLRP5-PS mRNA (PMID 34911549)
- [Air Pollutants results in increased abundance of [Ozone co-treated with the compound]] which results in increased expression of NME1 mRNA (PMID 34911549)

Compound: Soot (MeSH D053260)
